Organism: Anoxybacillus flavithermus WK1
Source: RegPrecise 3
Regulator type: RNA regulatory element
Size: 8 genes in 2 operons
Method: comparative genomics reconstruction; positions are relative to the first gene's start codon

Regulated operons:
- leuS. Element: AAATGACGGTGAAAA... at -274 (score 147.3). Genes: leuS (Aflv_0425): Leucyl-tRNA synthetase (EC 6.1.1.4).
- ilvB-ilvH-ilvC-leuA-leuB-leuC-leuD. Element: AAAAAGCGTTGAAGA... at -234 (score 97.7). Genes: ilvB (Aflv_0591): Acetolactate synthase large subunit (EC 2.2.1.6); ilvH (Aflv_0592): Acetolactate synthase small subunit (EC 2.2.1.6); ilvC (Aflv_0593): Ketol-acid reductoisomerase (EC 1.1.1.86); leuA (Aflv_0594): 2-isopropylmalate synthase (EC 2.3.3.13); leuB (Aflv_0595): 3-isopropylmalate dehydrogenase (EC 1.1.1.85); leuC (Aflv_0596): 3-isopropylmalate dehydratase large subunit (EC 4.2.1.33); leuD (Aflv_0597): 3-isopropylmalate dehydratase small subunit (EC 4.2.1.33).

Regulon: T-box(Leu) regulon
Biological process: Amino acid metabolism
Effector: Leu-tRNA
Regulator family: RF00230
Regulog: T-box(Leu) - Bacillales
